Pathway figure: Menadione Suppresses Benzo(A)pyrene-Induced Activation of Cytochromes P450 1A: Insights into a Possible Molecular Mechanism
Paper: Menadione Suppresses Benzo(α)pyrene-Induced Activation of Cytochromes P450 1A: Insights into a Possible Molecular Mechanism. Yulia A. Sidorova, et al. PLoS One. 2016;11(5):e0155135. PMC4864395, F5
Automatic matches of the figure's words to Homo sapiens gene names (unchecked): CYP1A1, AHR, ARNT

Caption: Menadione decreases DNA-binding activity of the AhR–ARNT complex thus reducing positive input, and at the same time, activates Oct-1, which inhibits expression of AhR-dependent genes. red triangle—Benzo(α)pyrene, green oval with brown, blue, yellow and red ovals inside—inactive AhR in complex with its protein partners, green oval with a triangle inside—AhR activated by benzo(α)pyrene, pink oval—ARNT, yellow circle—menadione, blue oval—mediator protein, turquoise–light gray oval—Oct-1, NRE: negative regulatory element, XRE: xenobiotic-responsive element, AhR: aryl hydrocarbon receptor, ARNT: aryl hydrocarbon receptor nuclear translocator.
